Reaction: L-alanine + H(+) + N-formylanthranilate = N-formyl-L-kynurenine + H2O
Mass and charge balanced.
Compounds:
- L-alanine (MNXM1105732; chebi:57972), C3H7NO2, charge 0, SMILES C[C@H]([NH3+])C(=O)[O-]
- H(+) (MNXM1; mnx:PROTON), H, charge 1, SMILES [H+]
- N-formylanthranilate (MNXM2265; chebi:18410), C8H6NO3, charge -1, SMILES O=CNC1=CC=CC=C1C(=O)[O-]
- N-formyl-L-kynurenine (MNXM727853; chebi:58629), C11H12N2O4, charge 0, SMILES [NH3+][C@@H](CC(=O)C1=CC=CC=C1NC=O)C(=O)[O-]
- H2O (WATER; mnx:WATER), H2O, charge 0, SMILES [H]O[H]

The same reaction in each source database:
- KEGG: L-Formylkynurenine + H2O <=> Formylanthranilate + L-Alanine
- SABIO-RK: H2O + Formylkynurenine = L-Alanine + Formylanthranilate
- ModelSEED: H2O + N-Formylkynurenine = L-Alanine + H+ + Formylanthranilate
- VMH: Water + N-formyl-L-kynurenine => h + L-alanine + N-formylanthranilate

Names: formylkynurenine hydrolase; Formylkynurenine hydrolase; R03936; kynureninase
EC numbers: 3.7.1.3 (kynureninase)
Source identifiers: KEGG R03936, SABIO-RK 3677, ModelSEED rxn02767, VMH LFORKYNHYD
MetaNetX MNXR108539
